Reaction: PMF [side 1] + menaquinol-8 [side 2] + CO2 [side 2] = PMF [side 2] + menaquinone-8 [side 2] + H(+) [side 2] + formate [side 1]
Mass and charge balanced. Transport between compartments.
Compounds:
- PMF (MNXM01; mnx:PMF), H, charge 1, SMILES [H+]
- menaquinol-8 (MNXM1368770; chebi:61684), C51H74O2, charge 0, SMILES CC(C)=CCC/C(C)=C/CC/C(C)=C/CC/C(C)=C/CC/C(C)=C/CC/C(C)=C/CC/C(C)=C/CC/C(C)=C/CC1=C(C)C(O)=C2C=CC=CC2=C1O
- CO2 (MNXM13; chebi:16526), CO2, charge 0, SMILES O=C=O
- menaquinone-8 (MNXM1370054; chebi:44027), C51H72O2, charge 0, SMILES CC(C)=CCC/C(C)=C/CC/C(C)=C/CC/C(C)=C/CC/C(C)=C/CC/C(C)=C/CC/C(C)=C/CC/C(C)=C/CC1=C(C)C(=O)C2=C(C=CC=C2)C1=O
- H(+) (MNXM1; mnx:PROTON), H, charge 1, SMILES [H+]
- formate (MNXM39; chebi:15740), CHO2, charge -1, SMILES [H]C(=O)[O-]

The same reaction in each source database:
- ModelSEED: Formate [outside] + 2 H+ [inside] + Menaquinone 8 [inside] = CO2 [inside] + H+ [outside] + Menaquinol 8 [inside]

Names: Formate Dehydrogenase (menaquinone-8) (periplasm); Formate Dehydrogenase (menaquinone-8); formate dehydrogenase (cytochrome)
EC numbers: 1.2.2.1 (formate dehydrogenase (cytochrome))
Source identifiers: ModelSEED rxn08466
MetaNetX MNXR198967
